# N(beta)-Epoxysuccinamoyl-DAP-Val
KEGG compound C20965
Also called: N(beta)-Epoxysuccinamoyl-diaminopropionyl-valine; 3-({[(2R,3R)-3-Carbamoyloxiran-2-yl]carbonyl}amino)-L-alanyl-L-valine

Properties
  Formula: C12H20N4O6
  Exact mass: 316.1383
  Mol weight: 316.31

Reactions
  ATP + N(beta)-Epoxysuccinamoyl-DAP + L-Valine <=> ADP + Orthophosphate + N(beta)-Epoxysuccinamoyl-DAP-Val (R10941, EC 6.3.2.47)

Cross-references
  PubChem: 318172257
  ChEBI: 190274
